DNA topoisomerase VI subunit B
KEGG ortholog K03167
Symbol: top6B
EC: 5.6.2.2

## Functional classification
- KEGG Orthology (KO) > Brite Hierarchies > Protein families: genetic information processing > DNA replication proteins
- Enzymes > 5. Isomerases > 5.6  Isomerases altering macromolecular conformation > 5.6.2  Enzymes altering nucleic acid conformation > 5.6.2.2  DNA topoisomerase (ATP-hydrolysing)
- DNA replication proteins > Prokaryotic type > DNA Topoisomerases

## Genes in model organisms
- Arabidopsis thaliana (thale cress): TOP6B
- Oryza sativa japonica (Japanese rice): TOP6B

## Cross-references
- COG: COG1389
- GO: 0003918

## References
- Gadelle D et al. Inhibition of archaeal growth and DNA topoisomerase VI activities by the Hsp90 inhibitor radicicol. Nucleic Acids Res 33:2310-7 (2005) doi:10.1093/nar/gki526
- Hartung F and Puchta H. Molecular characterization of homologues of both subunits A (SPO11) and B of the archaebacterial topoisomerase 6 in plants. Gene 271:81-6 (2001) doi:10.1016/s0378-1119(01)00496-6
